Causal activity model. Organism: Homo sapiens.

Other statements:
- AP1G1 (contributes to clathrin-cargo adaptor activity) [physical interaction: PMID 14691137]
- AP1S1 (contributes to clathrin-cargo adaptor activity) [physical interaction: PMID 14691137]
- AP2S1 (contributes to clathrin-cargo adaptor activity) [direct assay: PMID 19140243]
- AP3D1 (contributes to clathrin-cargo adaptor activity) [physical interaction: PMID 14691137]
- AP3S1 (contributes to clathrin-cargo adaptor activity) [physical interaction: PMID 14691137]
- AP3S2 (contributes to clathrin-cargo adaptor activity) [physical interaction: PMID 14691137]

Gene products: AP1G1, AP1S1, AP2S1, AP3D1, AP3S1, AP3S2

Model: PMID:14691137 AP1S1 Hsap